Pathway: N-acetylmuramate degradation
Organism: Trichormus variabilis (strain ATCC 29413 / PCC 7937) (Anabaena variabilis)

Class: Amino-sugar metabolism

Member: N-acetylmuramic acid 6-phosphate etherase, gene murQ (Ava_0242), UniProt Q3MGL8, EC 4.2.1.126
  N-acetyl-D-muramate 6-phosphate + H2O = N-acetyl-D-glucosamine 6-phosphate + (R)-lactate [RHEA:26410]
  Function: Specifically catalyzes the cleavage of the D-lactyl ether substituent of MurNAc 6-phosphate, producing GlcNAc 6-phosphate and D-lactate.
  Evidence for the pathway: by sequence model
